Relations of Homo sapiens SH2B1 in PhosphoSitePlus, through Pathway Commons

SH2B1 has its phosphorylation controlled by MAPK1 [PMID 10473609, 18220336, 18669648, 19276368, 21712546, 22617229 and 6 more]; MAPK3 [PMID 10473609, 18220336, 18669648, 19276368, 21712546, 22617229 and 6 more]; NTRK1 [PMID 29229648]; PRKCA [PMID 21878491].